Mannose-(inositol-P)2 (cpd16886) in ModelSEED biochemistry

formula C18H31O22P2, charge -3

BiGG man2mi1p__D

Formed in:
- H2O + 0.01 mannose-(inositol-P)2-ceramide, ceramide-1 (24C), yeast-specific <=> H+ + Ceramide-1 Sphinganine:n-C24:0) + Mannose-(inositol-P)2 (rxn13347)
- H2O + 0.01 mannose-(inositol-P)2-ceramide, ceramide-1 (26C), yeast-specific <=> H+ + Ceramide-1 Sphinganine:n-C26:0) + Mannose-(inositol-P)2 (rxn13348)
- H2O + 0.01 mannose-(inositol-P)2-ceramide, ceramide-2 (24C), yeast-specific <=> H+ + Ceramide-2 Phytosphingosine:n-C24:0) + Mannose-(inositol-P)2 (rxn13349)
- H2O + 0.01 mannose-(inositol-P)2-ceramide, ceramide-2 (26C), yeast-specific <=> H+ + Ceramide-2 Phytosphingosine:n-C26:0) + Mannose-(inositol-P)2 (rxn13350)
- H2O + 0.01 mannose-(inositol-P)2-ceramide, ceramide-3 (24C), yeast-specific <=> H+ + Ceramide-3 Phytosphingosine:n-C24:0OH) + Mannose-(inositol-P)2 (rxn13351)
- H2O + 0.01 mannose-(inositol-P)2-ceramide, ceramide-3 (26C), yeast-specific <=> H+ + Ceramide-3 Phytosphingosine:n-C26:0OH) + Mannose-(inositol-P)2 (rxn13352)